A biochemical reaction

Equation:
Sirohydrochlorin + Cobalt ion <=> Cobalt-sirohydrochlorin + 2 H+

Compounds:
  H+ (C00080, H)
  Cobalt ion (C00175, Co)
  Sirohydrochlorin (C05778, C42H46N4O16)
  Cobalt-sirohydrochlorin (C11538, C42H44CoN4O16)

Substrate-product pairs:
  Sirohydrochlorin / Cobalt-sirohydrochlorin (RC01012)

Pathways:
  Porphyrin metabolism (map00860)
  Metabolic pathways (map01100)
  Biosynthesis of cofactors (map01240)

Modules:
  Cobalamin biosynthesis, anaerobic, uroporphyrinogen III => sirohydrochlorin => cobyrinate a,c-diamide (M00924)

The reaction described above: sirohydrochlorin cobalt-lyase
KEGG reaction R05807

Enzymes:
  sirohydrochlorin cobaltochelatase (EC 4.99.1.3)

Orthologs:
  sirohydrochlorin cobaltochelatase (cbiK, K02190)
  sirohydrochlorin cobaltochelatase (cbiX, K03795)
  sirohydrochlorin cobalto/nickelchelatase (cfbA, K22011)

Cross-references:
  RHEA: 15896
